Pathway figure: Power of heteronemin in cancers
Paper: The power of heteronemin in cancers. Kuan Wang, et al. J Biomed Sci. 2022;29:41. PMC9202199, F6
Possible Homo sapiens genes, matched automatically to the figure's text: CCND1, PCNA, FADD, FAS

Caption: Signal transduction pathways are induced by thyroxine and heteronemin in cancer cells. Thyroxine binds to cell surface integrin αvβ3 receptor to activate signal transduction pathways such as ERK1/2 and STAT3. Those signals play vital roles in gene expression involved in cancer cell proliferation and metastasis. In addition, thyroxine suppresses pro-apoptotic gene expression and the activities of caspases. On the other hand, heteronemin suppresses ERK1/2 activation and increases ROS production. It inhibits the expression of proliferative genes. In addition, heteronemin activates the caspase signal pathway
